Reaction: ATP + Cidofovir <-> ADP + Cidofovir monophosphate (SABIO-RK)

Homo sapiens: UMP/CMP kinase (EC 2.7.4.14).
  - ATP + Cidofovir => ADP + Cidofovir monophosphate; pH 7.5, 37 °C; Vmax/Km(Cidofovir) 0.01503 l g^-1 s^-1, concentration(ATP) 0.002 M, Vmax 1.833e-05 ± 8.333e-07 mol s^-1 g^-1, Km(Cidofovir) 0.0021 ± 0.00018 M